Olfr1016 (MGI:MGI:3030850)
GO-CAM causal activity model. Organism: Mus musculus.

Annotated activities:
- Or9g20 acts causally upstream of or within G protein-coupled receptor signaling pathway [sequence alignment: PMID 14611657]
- Or9g20 acts causally upstream of or within sensory perception of smell [sequence alignment: PMID 14611657]
- Or9g20 has olfactory receptor activity [sequence alignment: PMID 14611657]
Other statements:
- Or9g20 (located in membrane) [sequence alignment: PMID 14611657]